Relations of Homo sapiens TMEM91 in Recon X, through Pathway Commons
Pathway Commons derived these pairs by rule from the database's reactions. Any PMIDs belong to those reactions, and may not test the pair.

TMEM91 catalyses a step that follows the step catalysed by ABCA1 [PMID 14770309, 14770310]; HACD1 [PMID 8602861, 8661012, 10395894, 10721716, 15489334]; HACD2 [PMID 8602861, 8661012, 10395894, 10721716, 15489334]; NEU2 [PMID 10191093, 11522391, 12192086]; NEU4 [PMID 10191093, 11522391, 12192086]; OGDH [PMID 3298976, 4074362]; OGDHL [PMID 3298976, 4074362]; PCBD1 [PMID 10727395]; PDHA1 [PMID 7317032]; PDHA2 [PMID 7317032]; PDHB [PMID 7317032]; QDPR [PMID 10727395]; QPRT [PMID 422125, 1577759, 4288894, 4803836, 9689047, 11522391 and 1 more]; SLC16A10 [PMID 11827462]; SLC17A5 [PMID 2768261, 10581036, 11522391, 12192086]; SLC6A14 [PMID 11133652, 12719981, 18195088]; SLC7A5 [PMID 14770309, 14770310]; SLC7A6 [PMID 14770309, 14770310]; SPR [PMID 10727395].
TMEM91 catalyses a step that precedes the step catalysed by ABCA1 [PMID 14770309, 14770310]; CMAS [PMID 9689047, 11522391, 12192086]; IDO1 [PMID 10564724]; OGDH [PMID 3298976, 4074362]; OGDHL [PMID 3298976, 4074362]; PAH [PMID 9450897, 10727395]; PDHA1 [PMID 7317032]; PDHA2 [PMID 7317032]; PDHB [PMID 7317032]; QDPR [PMID 10727395]; QPRT [PMID 422125, 1577759, 4288894, 4803836, 9689047, 11522391 and 1 more]; SLC16A10 [PMID 11827462]; SLC17A5 [PMID 2768261, 10581036, 11522391, 12192086]; SLC18A2 [PMID 12827358, 15383652]; SLC7A5 [PMID 14770309, 14770310]; SLC7A6 [PMID 14770309, 14770310]; TDO2 [PMID 8666386]; TPH1 [PMID 10727395, 12379098]; TPH2 [PMID 10727395, 12379098].
TMEM91 controls consumption of 5,6,7,8-tetrahydrobiopterin; 5-hydroxy-L-tryptophan; 6,7-dihydrobiopterin; L-tryptophan; N-acetylneuraminate [PMID 11522391, 12192086]; N-glycoloylneuraminate [PMID 11522391, 12192086].
TMEM91 controls production of 5,6,7,8-tetrahydrobiopterin; 5-hydroxy-L-tryptophan; 6,7-dihydrobiopterin; L-tryptophan; N-acetylneuraminate [PMID 11522391, 12192086]; N-glycoloylneuraminate [PMID 11522391, 12192086].